Glycan: (DAG)1 (Glc)2 (GlcNAc)1 (Gro)2 (*)1 (P)2
KEGG glycan G13185

Properties:
  Composition: (DAG)1 (Glc)2 (GlcNAc)1 (Gro)2 (*)1 (P)2

Pathways:
  Teichoic acid biosynthesis (map00552)

References:
  Iwasaki H et al. Structure and glycosylation of lipoteichoic acids in Bacillus strains. J Bacteriol 171:424-9 (1989) PMID:2914853
  Inoue H et al. A putative bactoprenol glycosyltransferase, CsbB, in Bacillus subtilis activates SigM in the absence of co-transcribed YfhO. Biochem Biophys Res Commun 436:6-11 (2013) PMID:23632331
  Shimada A et al. The function of beta-N-acetyl-D-glucosaminyl monophosphorylundecaprenol in biosynthesis of lipoteichoic acids in a group of Bacillus strains. Eur J Biochem 176:559-65 (1988) PMID:3169013
